Ortholog: cobalt/nickel transport system permease protein
KEGG ortholog K02008
Symbol: cbiQ

Pathways:
- ABC transporters (map02010)

Functional classification:
- KEGG Orthology (KO) > Brite Hierarchies > Protein families: signaling and cellular processes > Transporters
- Transporters > ABC transporters, prokaryotic type > Metallic cation, iron-siderophore and vitamin B12 transporters > Cobalt transporter
- Transporters > ABC transporters, prokaryotic type > Metallic cation, iron-siderophore and vitamin B12 transporters > Nickel transporter

Genes in model organisms:
- Synechocystis sp. PCC 6803: sll0384

Cross-references:
- COG: COG0619
- TC: 3.A.1.18 3.A.1.22 3.A.1.23

References:
- Roth JR et al. Characterization of the cobalamin (vitamin B12) biosynthetic genes of Salmonella typhimurium. J Bacteriol 175:3303-16 (1993) PMID:8501034
- Rodionov DA et al. Comparative and functional genomic analysis of prokaryotic nickel and cobalt uptake transporters: evidence for a novel group of ATP-binding cassette transporters. J Bacteriol 188:317-27 (2006) doi:10.1128/JB.188.1.317-327.2006
- Chen YY and Burne RA. Identification and characterization of the nickel uptake system for urease biogenesis in Streptococcus salivarius 57.I. J Bacteriol 185:6773-9 (2003) doi:10.1128/JB.185.23.6773-6779.2003
